Ecoli-GEM: Valine, Leucine, and Isoleucine Metabolism
Organism: Escherichia coli str. K-12 substr. MG1655
16 reactions and 16 genes.

- (R)-2,3-Dihydroxy-3-methylbutanoate -> 3-Methyl-2-oxobutanoate + H2O in the cytosol. Dihydroxy-acid dehydratase (2,3-dihydroxy-3-methylbutanoate) (EC 4.2.1.9), encoded by ilvD.
- 3-Methyl-2-oxobutanoate + Acetyl-CoA + H2O -> 3-Carboxy-3-hydroxy-4-methylpentanoate + CoA + H+ in the cytosol. 2-isopropylmalate synthase (EC 2.3.3.13), encoded by leuA.
- 2-Isopropylmaleate + H2O <-> 3-Carboxy-3-hydroxy-4-methylpentanoate in the cytosol. 2-isopropylmalate hydratase (EC 4.2.1.33), encoded by leuD and leuC.
- 2-Oxoglutarate + L-Valine <-> 3-Methyl-2-oxobutanoate + L-Glutamate in the cytosol. Valine transaminase (EC 2.6.1.42, 2.6.1.6), encoded by ilvE.
- 3-Methyl-2-oxobutanoate + L-Alanine <-> Pyruvate + L-Valine in the cytosol. Valine-pyruvate aminotransferase (EC 2.6.1.66), encoded by avtA.
- 2-Oxobutanoate + H+ + Pyruvate -> (S)-2-Aceto-2-hydroxybutanoate + CO2 in the cytosol. 2-aceto-2-hydroxybutanoate synthase (EC 2.2.1.6), encoded by (ilvN and ilvB) or (ilvI and ilvH).
- (S)-2-Aceto-2-hydroxybutanoate + H+ + NADPH <-> (R)-2,3-Dihydroxy-3-methylpentanoate + NADP+ in the cytosol. Ketol-acid reductoisomerase (2-Acetolactate) (EC 1.1.1.86), encoded by ilvC.
- (R)-2,3-Dihydroxy-3-methylpentanoate -> (S)-3-Methyl-2-oxopentanoate + H2O in the cytosol. Dihydroxy-acid dehydratase (2,3-dihydroxy-3-methylpentanoate) (EC 4.2.1.9), encoded by ilvD.
- 2-Oxoglutarate + L-Isoleucine <-> (S)-3-Methyl-2-oxopentanoate + L-Glutamate in the cytosol. Isoleucine transaminase (EC 2.6.1.42), encoded by ilvE.
- 4-Methyl-2-oxopentanoate + L-Glutamate -> 2-Oxoglutarate + L-Leucine in the cytosol. Leucine transaminase (irreversible) (EC 2.6.1.42, 2.6.1.6, 2.6.1.67), encoded by ilvE or tyrB.
- H+ + 2 Pyruvate -> (S)-2-Acetolactate + CO2 in the cytosol. Acetolactate synthase (EC 2.2.1.6), encoded by (ilvI and ilvH) or (ilvN and ilvB).
- (R)-2,3-Dihydroxy-3-methylbutanoate + NADP+ <-> (S)-2-Acetolactate + H+ + NADPH in the cytosol. Ketol-acid reductoisomerase (2,3-dihydroxy-3-methylbutanoate) (EC 1.1.1.86, 1.1.1.383), encoded by ilvC.
- 3-Carboxy-2-hydroxy-4-methylpentanoate + NAD+ -> 3-Carboxy-4-methyl-2-oxopentanoate + H+ + NADH in the cytosol. 3-isopropylmalate dehydrogenase (EC 1.1.1.85), encoded by leuB or dmlA.
- 3-Carboxy-4-methyl-2-oxopentanoate + H+ -> 4-Methyl-2-oxopentanoate + CO2 in the cytosol. 2-Oxo-4-methyl-3-carboxypentanoate decarboxylation (EC 1.1.1.85), spontaneous (no gene).
- 3-Carboxy-2-hydroxy-4-methylpentanoate <-> 2-Isopropylmaleate + H2O in the cytosol. 3-isopropylmalate dehydratase (EC 4.2.1.33), encoded by leuD and leuC.
- L-Threonine -> 2-Oxobutanoate + Ammonium in the cytosol. L-threonine deaminase (EC 4.3.1.19), encoded by ilvA or tdcB.